Trifunctional Protein Deficiency
Source: PathBank, through Pathway Commons. Organism: Homo sapiens.
These relations were computed from reaction records, so a cited paper may support only one of the underlying steps.

Network:
ACAA2 catalyses a step that precedes the step catalysed by ACADL [PMID 1047780, 4721607, 7775433, 7923814, 8241273, 8973539 and 7 more]; ACADM [PMID 1047780, 1730577, 1912723, 2565344, 3035565, 7318031 and 23 more]; ACADSB [PMID 1047780, 2565344, 3035565, 7698750, 7923814, 8276399 and 12 more]; ACADS [PMID 2565344, 3035565, 7649996, 7698750, 7775433, 7923814 and 15 more]; ACADVL [PMID 7649996, 7775433, 7923814, 9469587, 9568246, 9819701 and 8 more]; ACAT1 [PMID 676035, 3709573, 4721607, 7649996, 7775433, 7923814 and 14 more]; ACAT2 [PMID 15733928, 18371312]; CPT1A; CPT2 [PMID 1528846, 1988962, 4721607, 7649996, 7711730, 7775433 and 14 more]; HADHA [PMID 1550553, 4721607, 8241273]; HADHB [PMID 1550553, 3597357, 4062874, 4721607, 7649996, 7775433 and 18 more]; HADH, HSD17B10 [PMID 7567999, 7649996, 7775433, 7846063, 7923814, 7946524 and 13 more].
ACADL catalyses a step that precedes the step catalysed by ACAA2 [PMID 1047780, 4721607, 7775433, 7923814, 8241273, 8973539 and 9 more]; ACADM [PMID 1047780, 1730577, 1912723, 2565344, 3035565, 7318031 and 15 more]; ACADSB [PMID 1047780, 2565344, 3035565, 7698750, 8276399, 8973539 and 9 more]; ACADS [PMID 1047780, 2565344, 3035565, 7698750, 8276399, 8973539 and 10 more]; ACADVL [PMID 1047780, 8973539, 9469587, 9510849, 9819701, 10407780 and 7 more]; ACAT1 [PMID 20167786, 34289383]; ECHS1 [PMID 1047780, 1540149, 1730577, 1912723, 7318031, 7775433 and 13 more]; GCDH [PMID 1047780, 8973539, 9469587, 9819701, 10407780, 11135616 and 1 more]; HADHA [PMID 1540149, 1550553, 13295225]; HADHB [PMID 1047780, 1540149, 1550553, 7775433, 7923814, 8973539 and 10 more].
ACADM catalyses a step that precedes the step catalysed by ACAA2 [PMID 1047780, 2565344, 3035565, 3597357, 4062874, 7649996 and 16 more]; ACADL [PMID 1047780, 8973539, 9469587, 9819701, 10407780, 11135616 and 1 more]; ACADSB [PMID 1047780, 2565344, 3035565, 7698750, 8276399, 8973539 and 10 more]; ACADS [PMID 1047780, 2565344, 3035565, 7698750, 8276399, 8973539 and 9 more]; ACADVL [PMID 1047780, 2565344, 3035565, 8973539, 9469587, 9510849 and 8 more]; ACAT1 [PMID 676035, 2565344, 3035565, 9819701, 20195903, 20490924]; ECHS1 [PMID 1047780, 2565344, 3035565, 3597357, 7558027, 7698750 and 19 more]; GCDH [PMID 1047780, 8973539, 9469587, 9819701, 10407780, 11135616]; HADHA; HADHB [PMID 1047780, 2565344, 3035565, 3597357, 4062874, 7558027 and 25 more].
ACADS catalyses a step that precedes the step catalysed by ACAA2 [PMID 2565344, 3035565, 3597357, 4062874, 7649996, 7775433 and 13 more]; ACADL, GCDH; ACADM [PMID 2565344, 3035565, 7698750, 8276399, 12359132, 12359260 and 3 more]; ACADSB [PMID 2565344, 3035565, 7698750, 8276399, 12359132, 12359260 and 1 more]; ACADVL [PMID 2565344, 3035565, 9510849, 11751554, 20195903, 20490924]; ACAT1 [PMID 676035, 2565344, 3035565, 20195903, 20490924]; ECHS1 [PMID 2565344, 3035565, 3597357, 7558027, 7698750, 8276399 and 9 more].
ACADSB catalyses a step that precedes the step catalysed by ACAA2 [PMID 1047780, 7923814, 8973539, 9469587, 9568246, 9819701 and 5 more]; ACADL [PMID 1047780, 8973539, 9469587, 9819701, 10407780, 11135616 and 1 more]; ACADM [PMID 1047780, 1730577, 1912723, 2565344, 3035565, 7318031 and 14 more]; ACADS [PMID 1047780, 2565344, 3035565, 7698750, 8276399, 8973539 and 9 more]; ACADVL [PMID 1047780, 8973539, 9469587, 9510849, 9819701, 10407780 and 6 more]; ACAT1; ECHS1 [PMID 1047780, 1730577, 1912723, 1988037, 2112956, 2565344 and 21 more]; GCDH [PMID 1047780, 8973539, 9469587, 9819701, 10407780, 11135616].
ACADVL catalyses a step that precedes the step catalysed by ACADL, ACADSB; ACADM [PMID 1730577, 2565344, 20195903, 20490924]; ACADS [PMID 2565344, 20195903, 20490924]; ECHS1 [PMID 1730577, 20195903, 20490924]; HADHA [PMID 1540149, 1550553, 13295225]; HADHB [PMID 1540149, 1550553, 7649996, 7775433, 7923814, 9469587 and 11 more].
ACAT1 catalyses a step that precedes the step catalysed by ACAA2 [PMID 676035, 3597357, 3709573, 4062874, 4721607, 7649996 and 17 more]; ACADSB [PMID 676035, 2565344, 3035565, 7698750, 8276399, 12359132 and 2 more]; ACAT2 [PMID 5725512, 15733928, 17371050]; ACSL1 [PMID 676035, 8584017, 9784915, 10479480, 10548543, 10675551 and 2 more]; CPT2 [PMID 676035, 1528846, 1988962, 7711730, 11274214, 17371050 and 2 more]; HADHA [PMID 1550553, 20167786, 34289383]; HADHB [PMID 676035, 1550553, 3597357, 4062874, 7639525, 7649996 and 19 more]; HADH [PMID 676035, 17143551, 17143552, 20195903, 20490924]; HSD17B10 [PMID 676035, 12872843, 17143551, 17143552].
ACAT2 catalyses a step that precedes the step catalysed by ACAA2 [PMID 15733928, 18371312]; ACADSB, HADHA; ACAT1 [PMID 5725512, 15733928, 17371050]; ACSL1 [PMID 1531127, 7911016, 8584017, 9380443, 9784915, 10479480 and 10 more]; CPT2 [PMID 44, 1528846, 3955080, 7551818, 7977144, 8214594 and 30 more]; HADHB [PMID 7639525, 15733928].
ACSL1 catalyses a step that precedes the step catalysed by CPT1A [PMID 44, 1531127, 1988962, 3955080, 7551818, 7977144 and 41 more]; CPT2 [PMID 44, 1528846, 1531127, 1988962, 3955080, 7551818 and 38 more].
CPT1A catalyses a step that precedes the step catalysed by ACAA2 [PMID 18371312, 29425493]; ACADL, ACADM, ACADVL, HADHA; ACSL1 [PMID 44, 1531127, 1988962, 3955080, 7551818, 7977144 and 43 more]; CPT2 [PMID 1528846, 9691089, 29425493]; HADHB [PMID 7639525, 29425493].
CPT2 catalyses a step that precedes the step catalysed by ACAA2 [PMID 1528846, 7649996, 7775433, 7923814, 9469587, 9568246 and 10 more]; ACADL [PMID 8973539, 10407780, 11356167]; ACADM [PMID 1528846, 1988962, 2565344, 3035565, 9819701, 11274214 and 2 more]; ACADVL [PMID 1528846, 1540149, 1988962, 7711730, 9510849, 11274214 and 5 more]; ACAT1 [PMID 676035, 1528846, 5725512, 17371050]; ACAT2 [PMID 44, 1528846, 1988962, 3955080, 7551818, 7977144 and 32 more]; ACSL1 [PMID 44, 1528846, 1531127, 1988962, 3955080, 7551818 and 38 more]; CPT1A [PMID 1528846, 9691089]; HADHA; HADHB [PMID 1528846, 1988962, 7639525, 7649996, 7775433, 7923814 and 12 more].
ECHS1 catalyses a step that precedes the step catalysed by ACADL [PMID 1047780, 7775433, 7923814, 8973539, 9469587, 9568246 and 5 more]; ACADM [PMID 1047780, 2565344, 3035565, 7698750, 7923814, 8188708 and 15 more]; ACADSB [PMID 1047780, 2565344, 3035565, 7698750, 7923814, 8276399 and 12 more]; ACADS [PMID 2565344, 3035565, 7698750, 8188708, 8276399, 11580916 and 5 more]; HADHA [PMID 1121275]; HADHB [PMID 3597357, 4062874, 7558027, 7649996, 7775433, 7846063 and 20 more]; HADH [PMID 1121275, 2817332, 4452359, 6137188, 7558027, 7567999 and 27 more]; HSD17B10 [PMID 1121275, 4452359, 6137188, 7558027, 7567999, 7649996 and 26 more].
GCDH catalyses a step that precedes the step catalysed by ACADL, ACADM, ACADS, ACADSB; ECHS1 [PMID 7558027, 9073515, 11705404].
HADH catalyses a step that precedes the step catalysed by ACAA2 [PMID 2817332, 3597357, 4062874, 7567999, 7649996, 7775433 and 21 more]; ACAT1 [PMID 676035, 3709573, 8687463, 10231530, 17143551, 17143552 and 2 more]; ACAT2; ECHS1 [PMID 1730577, 1912723, 4452359, 6137188, 7318031, 7558027 and 27 more]; HADHA [PMID 1550553, 8687463]; HADHB [PMID 1550553, 2817332, 3597357, 4062874, 7558027, 7567999 and 27 more]; HSD17B10 [PMID 4452359, 6137188, 7567999, 7834997, 8962082, 11750882].
HADHA catalyses a step that precedes the step catalysed by ACAA2 [PMID 1550553, 4721607, 8241273, 18371312]; ACADL [PMID 1540149, 1550553, 13295225, 19737925]; ACADM, ACADS [PMID 1550553, 3597357, 13295225]; ACADSB, ACADVL, ACAT2, CPT1A, ECHS1; ACAT1 [PMID 1550553, 3709573, 17371050, 19737925, 20167786, 34289383]; CPT2 [PMID 7711730, 19737925]; HADH [PMID 2817332, 10231530]; HSD17B10 [PMID 9553139].
HADHB catalyses a step that precedes the step catalysed by ACAA2 [PMID 1550553, 3597357, 4062874, 4721607, 7649996, 7775433 and 17 more]; ACADL [PMID 1047780, 1540149, 1550553, 7775433, 7923814, 8973539 and 9 more]; ACADM [PMID 1047780, 1550553, 1730577, 2565344, 3035565, 3597357 and 23 more]; ACADSB [PMID 1047780, 2565344, 3035565, 7698750, 7923814, 8276399 and 10 more]; ACADS [PMID 1550553, 2565344, 3035565, 3597357, 7649996, 7698750 and 18 more]; ACADVL [PMID 9510849, 11427448, 20195903, 20490924, 21281499]; ACAT1 [PMID 676035, 1550553, 3709573, 7649996, 7775433, 7923814 and 17 more]; ACAT2 [PMID 15733928]; CPT1A; CPT2 [PMID 1528846, 1988962, 7649996, 7711730, 7775433, 7923814 and 11 more]; ECHS1 [PMID 1730577, 3597357, 4062874, 7558027, 7649996, 7775433 and 20 more]; HADH [PMID 7558027, 7567999, 7649996, 7775433, 7846063, 7923814 and 20 more]; HSD17B10 [PMID 7558027, 7567999, 7649996, 7775433, 7846063, 7923814 and 19 more].
HSD17B10 catalyses a step that precedes the step catalysed by ACAA2 [PMID 7567999, 7649996, 7775433, 7846063, 7923814, 7946524 and 15 more]; ACAT1 [PMID 676035, 5725512, 12696021, 12872843, 15342248, 17143551 and 2 more]; ACAT2 [PMID 12696021]; ECHS1 [PMID 4452359, 6137188, 7558027, 7567999, 7649996, 7775433 and 23 more]; HADHA; HADHB [PMID 7558027, 7567999, 7649996, 7775433, 7846063, 7923814 and 20 more]; HADH [PMID 4452359, 6137188, 7567999, 7834997, 8962082, 11750882].
Each of trans-dec-2-enoyl-CoA, trans-oct-2-enoyl-CoA is consumed under control of ECHS1 [PMID 13295248]; HADHA, HADHB.
Coenzyme A is consumed under control of ACAA2, ACAT1, ACAT2, ACSL1, CPT1A, CPT2, HADHA, HADHB.
acetoacetyl-CoA is consumed under control of ACAT1, ACAT2, HADHA, HADHB.
acetyl-CoA is consumed under control of ACAA2, ACAT1, ACAT2, HADHA, HADHB.
Each of water, (R)-3-hydroxybutanoyl-CoA is consumed under control of ECHS1, HADHA, HADHB.
Each of hydron, NAD(+), NADH is consumed under control of HADH, HADHA, HADHB, HSD17B10.
crotonoyl-CoA is consumed under control of ACADL, ACADM, ACADS, ACADSB, ECHS1.
3-oxopalmitoyl-CoA is consumed under control of ACAA2, HADH; HADHA, HADHB [PMID 1550553].
lauroyl-CoA is consumed under control of ACAA2, ACADL, ACADM, HADHA, HADHB.
glutaryl-CoA is consumed under control of GCDH.
palmitoyl-CoA is consumed under control of ACADL, ACADM, ACADVL, CPT1A, CPT2.
myristoyl-CoA is consumed under control of ACAA2, HADHA, HADHB; ACADL [PMID 1540149, 13295225].
octanoyl-CoA is consumed under control of ACAA2, ACADL, HADHA, HADHB.
hexadecanoic acid is consumed under control of ACSL1 [PMID 1531127, 10548543, 17379924, 17681178].
(R)-carnitine is consumed under control of CPT1A [PMID 44, 1988962, 3955080, 7551818, 7977144, 8214594 and 30 more]; CPT2 [PMID 44, 1528846, 1988962, 3955080, 7551818, 7977144 and 31 more].
O-palmitoyl-L-carnitine is consumed under control of CPT1A; CPT2 [PMID 1528846, 1988962, 7711730].
Each of (S)-3-hydroxypalmitoyl-CoA, (S)-3-hydroxytetradecanoyl-CoA is consumed under control of ECHS1, HADH; HADHA, HADHB [PMID 1550553].
hexanoyl-CoA is consumed under control of ACAA2, ACADL, ACADM, ACADS, ACADSB, HADHA, HADHB.
3-oxohexanoyl-CoA is consumed under control of HADHA, HADHB [PMID 1550553]; HADH, HSD17B10.
(S)-3-hydroxylauroyl-CoA is consumed under control of ECHS1, HADHA, HADHB; HADH [PMID 8687463].
Each of trans-tetradec-2-enoyl-CoA, (E)-hexadec-2-enoyl-CoA(4-) is consumed under control of ECHS1; HADHA, HADHB [PMID 1550553].
Each of 3-oxolauroyl-CoA, 3-oxotetradecanoyl-CoA is consumed under control of HADHA, HADHB [PMID 1550553]; HADH.
Each of 3-oxooctanoyl-CoA, 3-oxodecanoyl-CoA is consumed under control of ACAA2, HADH, HSD17B10; HADHA, HADHB [PMID 1550553].
Each of (S)-3-hydroxyhexanoyl-CoA, (S)-3-hydroxydecanoyl-CoA, (S)-3-hydroxyoctanoyl-CoA is consumed under control of ECHS1, HADHA, HADHB, HSD17B10; HADH [PMID 8687463].
decanoyl-CoA is consumed under control of ACAA2, HADHA, HADHB; ACADM [PMID 3597357, 13295225].
trans-hex-2-enoyl-CoA is consumed under control of ECHS1 [PMID 20195903, 20490924].
butyryl-CoA(4-) is consumed under control of ACAA2 [PMID 20195903, 20490924]; ACADL, ACAT1; ACADM, ACADSB [PMID 2565344]; ACADS [PMID 2565344, 3597357, 13295225, 20195903, 20490924].
trans-dec-2-enoyl-CoA is used to produce (S)-3-hydroxydecanoyl-CoA [PMID 13295248].
Coenzyme A is used to produce (R)-carnitine, acetyl-CoA, adenosine 5'-monophosphate, hexanoyl-CoA, myristoyl-CoA, octanoyl-CoA, palmitoyl-CoA.
acetoacetyl-CoA is used to produce (R)-3-hydroxybutanoyl-CoA, acetyl-CoA.
acetyl-CoA is used to produce 3-oxodecanoyl-CoA, 3-oxohexanoyl-CoA, 3-oxolauroyl-CoA, 3-oxooctanoyl-CoA, 3-oxopalmitoyl-CoA, 3-oxotetradecanoyl-CoA, Coenzyme A, acetoacetyl-CoA.
water is used to produce (R)-3-hydroxybutanoyl-CoA, (S)-3-hydroxydecanoyl-CoA, (S)-3-hydroxyhexanoyl-CoA, (S)-3-hydroxyoctanoyl-CoA, (S)-3-hydroxypalmitoyl-CoA, (S)-3-hydroxytetradecanoyl-CoA.
Each of hydron, NADH is used to produce (S)-3-hydroxydecanoyl-CoA, (S)-3-hydroxyhexanoyl-CoA, (S)-3-hydroxylauroyl-CoA, (S)-3-hydroxyoctanoyl-CoA, (S)-3-hydroxypalmitoyl-CoA, (S)-3-hydroxytetradecanoyl-CoA, NAD(+).
(R)-3-hydroxybutanoyl-CoA is used to produce acetoacetyl-CoA, crotonoyl-CoA, water.
crotonoyl-CoA is used to produce (R)-3-hydroxybutanoyl-CoA, butyryl-CoA(4-).
3-oxopalmitoyl-CoA is used to produce (S)-3-hydroxypalmitoyl-CoA, NAD(+), acetyl-CoA; myristoyl-CoA [PMID 1550553].
lauroyl-CoA is used to produce 3-oxotetradecanoyl-CoA, Coenzyme A, trans-tetradec-2-enoyl-CoA.
glutaryl-CoA is used to produce crotonoyl-CoA.
palmitoyl-CoA is used to produce (E)-hexadec-2-enoyl-CoA(4-), Coenzyme A, O-palmitoyl-L-carnitine.
myristoyl-CoA is used to produce 3-oxopalmitoyl-CoA, Coenzyme A; trans-tetradec-2-enoyl-CoA [PMID 1540149, 13295225].
octanoyl-CoA is used to produce 3-oxodecanoyl-CoA, Coenzyme A; trans-oct-2-enoyl-CoA [PMID 3597357, 13295225].
hexadecanoic acid is used to produce palmitoyl-CoA; adenosine 5'-monophosphate [PMID 1531127, 8584017].
NAD(+) is used to produce 3-oxodecanoyl-CoA, 3-oxohexanoyl-CoA, 3-oxolauroyl-CoA, 3-oxooctanoyl-CoA, 3-oxopalmitoyl-CoA, 3-oxotetradecanoyl-CoA, NADH, hydron.
(R)-carnitine is used to produce Coenzyme A; O-palmitoyl-L-carnitine [PMID 1735445, 1988962, 2355017, 6361812, 7892212].
O-palmitoyl-L-carnitine is used to produce palmitoyl-CoA; (R)-carnitine [PMID 1528846, 1735445, 1988962, 2355017, 6361812, 7892212].
(S)-3-hydroxypalmitoyl-CoA is used to produce (E)-hexadec-2-enoyl-CoA(4-), NADH, hydron, water; 3-oxopalmitoyl-CoA [PMID 1550553].
(S)-3-hydroxytetradecanoyl-CoA is used to produce NADH, hydron, trans-tetradec-2-enoyl-CoA, water; 3-oxotetradecanoyl-CoA [PMID 1550553, 1651711, 7150615, 8188243, 8687463, 9553139 and 2 more].
trans-oct-2-enoyl-CoA is used to produce (S)-3-hydroxyoctanoyl-CoA [PMID 8012501, 8188243, 13295248].
hexanoyl-CoA is used to produce 3-oxooctanoyl-CoA, Coenzyme A; trans-hex-2-enoyl-CoA [PMID 1774065, 3597357, 6240978, 7876265, 12654921, 17603022].
3-oxohexanoyl-CoA is used to produce (S)-3-hydroxyhexanoyl-CoA, NAD(+).
(S)-3-hydroxylauroyl-CoA is used to produce NADH, hydron, trans-tetradec-2-enoyl-CoA; 3-oxolauroyl-CoA [PMID 1550553, 1651711, 7150615, 8188243, 8687463, 9553139 and 2 more].
trans-tetradec-2-enoyl-CoA is used to produce (S)-3-hydroxytetradecanoyl-CoA [PMID 1550553].
3-oxolauroyl-CoA is used to produce NAD(+); (S)-3-hydroxylauroyl-CoA [PMID 1550553, 1651711, 7150615, 8188243, 8687463, 9553139 and 2 more].
3-oxooctanoyl-CoA is used to produce (S)-3-hydroxyoctanoyl-CoA, NAD(+), acetyl-CoA; hexanoyl-CoA [PMID 1121274, 1679347, 3194209, 6378901, 8241273].
(S)-3-hydroxyhexanoyl-CoA is used to produce NADH, hydron, trans-hex-2-enoyl-CoA, water; 3-oxohexanoyl-CoA [PMID 1550553, 1651711, 7150615, 8188243, 8687463, 9553139 and 2 more].
(S)-3-hydroxydecanoyl-CoA is used to produce NADH, hydron, trans-dec-2-enoyl-CoA, water; 3-oxodecanoyl-CoA [PMID 1550553, 1651711, 7150615, 8188243, 8687463, 9553139 and 2 more].
decanoyl-CoA is used to produce trans-dec-2-enoyl-CoA [PMID 3597357, 13295225]; 3-oxolauroyl-CoA, Coenzyme A.
3-oxodecanoyl-CoA is used to produce NAD(+), acetyl-CoA; octanoyl-CoA [PMID 1550553]; (S)-3-hydroxydecanoyl-CoA [PMID 1550553, 1651711, 7150615, 8188243, 8687463, 9553139 and 2 more].
(S)-3-hydroxyoctanoyl-CoA is used to produce NADH, hydron, trans-oct-2-enoyl-CoA, water; 3-oxooctanoyl-CoA [PMID 1550553, 1651711, 7150615, 8188243, 8687463, 9553139 and 2 more].
trans-hex-2-enoyl-CoA is used to produce (S)-3-hydroxyhexanoyl-CoA [PMID 8012501, 8188243].
3-oxotetradecanoyl-CoA is used to produce (S)-3-hydroxytetradecanoyl-CoA, NAD(+).
butyryl-CoA(4-) is used to produce 3-oxohexanoyl-CoA, Coenzyme A, crotonoyl-CoA.
(E)-hexadec-2-enoyl-CoA(4-) is used to produce (S)-3-hydroxypalmitoyl-CoA [PMID 1550553, 8012501, 8188243].
ACAA2 controls production of 3-oxodecanoyl-CoA, 3-oxohexanoyl-CoA, 3-oxolauroyl-CoA, 3-oxooctanoyl-CoA, 3-oxopalmitoyl-CoA, 3-oxotetradecanoyl-CoA, Coenzyme A, acetyl-CoA, hexanoyl-CoA, myristoyl-CoA, octanoyl-CoA.
ACADL controls production of (E)-hexadec-2-enoyl-CoA(4-), butyryl-CoA(4-), crotonoyl-CoA, trans-hex-2-enoyl-CoA, trans-oct-2-enoyl-CoA; trans-tetradec-2-enoyl-CoA [PMID 1540149, 13295225].
ACADM controls production of trans-dec-2-enoyl-CoA [PMID 3597357, 13295225]; (E)-hexadec-2-enoyl-CoA(4-), crotonoyl-CoA, trans-hex-2-enoyl-CoA, trans-tetradec-2-enoyl-CoA; butyryl-CoA(4-) [PMID 20195903, 20490924].
Each of ACADS, ACADSB controls production of butyryl-CoA(4-), crotonoyl-CoA, trans-hex-2-enoyl-CoA.
ACADVL controls production of (E)-hexadec-2-enoyl-CoA(4-) [PMID 1540149, 13295225].
ACAT1 controls production of 3-oxohexanoyl-CoA, Coenzyme A, acetoacetyl-CoA, acetyl-CoA.
ACAT2 controls production of Coenzyme A, acetoacetyl-CoA, acetyl-CoA.
ACSL1 controls production of palmitoyl-CoA; adenosine 5'-monophosphate [PMID 1531127, 9784915, 10479480, 10675551, 11060359, 11356164 and 2 more].
CPT1A controls production of Coenzyme A, palmitoyl-CoA; (R)-carnitine [PMID 44, 3955080, 7551818, 7977144, 8214594, 8491807 and 29 more]; O-palmitoyl-L-carnitine [PMID 1988962, 9344464, 9691089, 11356169, 11790793, 14517221 and 2 more].
CPT2 controls production of Coenzyme A, palmitoyl-CoA; (R)-carnitine [PMID 44, 1528846, 1988962, 3955080, 7551818, 7977144 and 31 more]; O-palmitoyl-L-carnitine [PMID 1528846, 1988962].
ECHS1 controls production of (E)-hexadec-2-enoyl-CoA(4-), (R)-3-hydroxybutanoyl-CoA, (S)-3-hydroxypalmitoyl-CoA, (S)-3-hydroxytetradecanoyl-CoA, crotonoyl-CoA, trans-dec-2-enoyl-CoA, trans-hex-2-enoyl-CoA, trans-oct-2-enoyl-CoA, trans-tetradec-2-enoyl-CoA, water; (S)-3-hydroxyhexanoyl-CoA, (S)-3-hydroxyoctanoyl-CoA [PMID 13295248]; (S)-3-hydroxydecanoyl-CoA [PMID 1730577, 1912723, 7318031, 13295248].
GCDH controls production of crotonoyl-CoA.
HADH controls production of (S)-3-hydroxydecanoyl-CoA, (S)-3-hydroxyhexanoyl-CoA, (S)-3-hydroxylauroyl-CoA, (S)-3-hydroxyoctanoyl-CoA, (S)-3-hydroxypalmitoyl-CoA, (S)-3-hydroxytetradecanoyl-CoA, 3-oxopalmitoyl-CoA, 3-oxotetradecanoyl-CoA, NAD(+), NADH, hydron; 3-oxodecanoyl-CoA, 3-oxohexanoyl-CoA, 3-oxolauroyl-CoA, 3-oxooctanoyl-CoA [PMID 8687463].
Each of HADHA, HADHB controls production of (E)-hexadec-2-enoyl-CoA(4-), (R)-3-hydroxybutanoyl-CoA, (S)-3-hydroxydecanoyl-CoA, (S)-3-hydroxyhexanoyl-CoA, (S)-3-hydroxylauroyl-CoA, (S)-3-hydroxyoctanoyl-CoA, 3-oxodecanoyl-CoA, 3-oxohexanoyl-CoA, 3-oxolauroyl-CoA, 3-oxooctanoyl-CoA, Coenzyme A, NAD(+), NADH, acetoacetyl-CoA, acetyl-CoA, hexanoyl-CoA, hydron, trans-dec-2-enoyl-CoA, trans-oct-2-enoyl-CoA, trans-tetradec-2-enoyl-CoA, water; (S)-3-hydroxypalmitoyl-CoA, (S)-3-hydroxytetradecanoyl-CoA, 3-oxopalmitoyl-CoA, 3-oxotetradecanoyl-CoA, myristoyl-CoA, octanoyl-CoA [PMID 1550553].
HSD17B10 controls production of (S)-3-hydroxydecanoyl-CoA, (S)-3-hydroxyhexanoyl-CoA, (S)-3-hydroxyoctanoyl-CoA, 3-oxodecanoyl-CoA, 3-oxohexanoyl-CoA, 3-oxooctanoyl-CoA, NAD(+), NADH, hydron.
trans-dec-2-enoyl-CoA reacts with water.
Coenzyme A reacts with 3-oxodecanoyl-CoA, 3-oxooctanoyl-CoA, 3-oxopalmitoyl-CoA, O-palmitoyl-L-carnitine, acetoacetyl-CoA, hexadecanoic acid.
acetyl-CoA reacts with butyryl-CoA(4-), decanoyl-CoA, hexanoyl-CoA, lauroyl-CoA, myristoyl-CoA, octanoyl-CoA.
water reacts with (E)-hexadec-2-enoyl-CoA(4-), crotonoyl-CoA, trans-hex-2-enoyl-CoA, trans-oct-2-enoyl-CoA, trans-tetradec-2-enoyl-CoA.
hydron reacts with 3-oxodecanoyl-CoA, 3-oxohexanoyl-CoA, 3-oxolauroyl-CoA, 3-oxooctanoyl-CoA, 3-oxopalmitoyl-CoA, 3-oxotetradecanoyl-CoA, NADH.
3-oxopalmitoyl-CoA reacts with NADH.
palmitoyl-CoA reacts with (R)-carnitine.
NAD(+) reacts with (S)-3-hydroxydecanoyl-CoA, (S)-3-hydroxyhexanoyl-CoA, (S)-3-hydroxylauroyl-CoA, (S)-3-hydroxyoctanoyl-CoA, (S)-3-hydroxypalmitoyl-CoA, (S)-3-hydroxytetradecanoyl-CoA.
NADH reacts with 3-oxodecanoyl-CoA, 3-oxohexanoyl-CoA, 3-oxolauroyl-CoA, 3-oxooctanoyl-CoA, 3-oxotetradecanoyl-CoA.
Each of ACADL, ACADM, ACADS, ACADSB, ACADVL controls transport of the chemical flavoprotein.
Found in complexes with one another: HADHA, HADHB [PMID 8163672, 14681455, 29915090].

Genes (17): ACAA2, ACADL, ACADM, ACADS, ACADSB, ACADVL, ACAT1, ACAT2, ACSL1, CPT1A, CPT2, ECHS1, GCDH, HADH, HADHA, HADHB, HSD17B10
Small molecules (39): (E)-hexadec-2-enoyl-CoA(4-); (R)-3-hydroxybutanoyl-CoA; (R)-carnitine; (S)-3-hydroxydecanoyl-CoA; (S)-3-hydroxyhexanoyl-CoA; (S)-3-hydroxylauroyl-CoA; (S)-3-hydroxyoctanoyl-CoA; (S)-3-hydroxypalmitoyl-CoA; (S)-3-hydroxytetradecanoyl-CoA; 3-oxodecanoyl-CoA; 3-oxohexanoyl-CoA; 3-oxolauroyl-CoA; 3-oxooctanoyl-CoA; 3-oxopalmitoyl-CoA; 3-oxotetradecanoyl-CoA; Coenzyme A; NAD(+); NADH; O-palmitoyl-L-carnitine; acetoacetyl-CoA; acetyl-CoA; adenosine 5'-monophosphate; butyryl-CoA(4-); crotonoyl-CoA; decanoyl-CoA; flavoprotein; glutaryl-CoA; hexadecanoic acid; hexanoyl-CoA; hydron; lauroyl-CoA; myristoyl-CoA; octanoyl-CoA; palmitoyl-CoA; trans-dec-2-enoyl-CoA; trans-hex-2-enoyl-CoA; trans-oct-2-enoyl-CoA; trans-tetradec-2-enoyl-CoA; water